Protein: GALNT2 (polypeptide N-acetylgalactosaminyltransferase 2)
Species: Homo sapiens
Database: PhosphoSitePlus regulatory sites
Protein type: EC 2.4.1.41; Glycan Metabolism - O-glycan biosynthesis; Membrane protein, integral; Transferase
UniProt: Q10471

Modified sites with a known effect (7):
- K103 acetylation: QDPYARNkFNQVESD | function: enzymatic activity, inhibited; O-GalNAc glycosylation | note: inhibits glycosylation of mucin | PMID 21651894
- S109 acetylation: NKFNQVEsDKLRMDR | function: enzymatic activity, inhibited; O-GalNAc glycosylation | note: inhibits glycosylation of mucin | PMID 21651894
- K111 acetylation: FNQVESDkLRMDRAI | function: enzymatic activity, inhibited; O-GalNAc glycosylation | note: inhibits glycosylation of mucin | PMID 21651894
- K363 acetylation: RVGHVFRkQHPYTFP | function: enzymatic activity, inhibited; O-GalNAc glycosylation | note: inhibits glycosylation of mucin | PMID 21651894
- S373 acetylation: PYTFPGGsGTVFARN | function: enzymatic activity, inhibited; O-GalNAc glycosylation | note: inhibits glycosylation of mucin | PMID 21651894
- K521 acetylation: RENDSRQkWEQIEGN | domain Ricin_B_lectin | function: molecular association, regulation; O-GalNAc glycosylation; protein conformation | protein binding: MUC1 (disrupted); MUC2 (disrupted) | other binding: Other (induced) | note: induces binding to glycan; enhances carbohydrate specificity, decreases glycosylation | PMID 21651894; 23096348
- S529 acetylation: WEQIEGNsKLRHVGS | domain Ricin_B_lectin | function: molecular association, regulation; protein conformation | other binding: Other (induced) | note: induces binding to glycan | PMID 21651894
